Med29: innate immunity interactions
Curated in InnateDB. Organism: Mus musculus.

Stat4 interacts with Med29 (transcriptional regulation; Med29 dna). chromatin immunoprecipitation array, CD4-positive helper T cell, PMID 19710469